# The Stimulator of Interferon Genes Protein (STING) Family (TC 1.A.140)

Transporter Classification Database family. Class 1: Channels/Pores; subclass 1.A: α-Type Channels. 6 transport systems.

1.A.140.1.1  STING of 379 aas and either 4 or 6 probable TMSs in a 2 + 2 (+ 2) TMS arrangement. The last two putative TMSs are not as hydrophobic as the first four. STING is a facilitator of innate immune signaling that acts as a sensor of cytosolic dsDNA from bacteria and viruses and promotes the production of type I interferons (IFN-alpha and IFN-beta) (Ishikawa and Barber 2008Shang et al. 2019). Moreover, an alternatively spliced STING isoform localizes in the cytoplasmic membrane and directly senses extracellular cGAMP (Le Naour et al. 2020) (see also 2.A.48.1.1). Zhang et al. 2022 presented a vivid panorama of STING biology, taking into account the details of the biochemical assay and structural information, especially its versatile outputs and functions beyond IFN induction. They also summarized the roles of STING in the pathogenesis of various diseases and highlighted the development of small-molecular compounds targeting STING for disease treatment. The cGAS-STING innate immune pathway has emerged as a driver of inflammation in a variety of settings such as virus infection, cellular stress, and tissue damage. The pathway detects microbial and host-derived double-stranded DNA (dsDNA) in the cytosol, and triggers the production of type I interferons through the activation of IRF3. The detailed mechanistic and biochemical understanding of the pathway has enabled the development of pharmacological agents for the treatment of chronic inflammation and cancer. STING is an ER-localized transmembrane protein; upon emergence of cytosolic dsDNA, STING exits the ER and migrates sequentially to the Golgi, recycling endosomes, and lysosomes. The intracellular translocation of STING is essential for activation and inactivation of STING signalling. Recent insights into the regulators of the membrane traffic of STING and STING-associated autoinflammatory diseases has been reviewed (Taguchi 2023). The activity of STING as a proton channel has been reported (Liu 2024).
  Example: STING of Homo sapiens
  Protein: STING1 (Q86WV6) - Stimulator of interferon genes protein - Homo sapiens (Human) - 5 TMS - Endoplasmic reticulum membrane / Multi-pass membrane protein

1.A.140.1.2  Stimulator of interferon genes protein-like, STING-L, isoform X2, of 315 aas and 4 - 6 TMSs.
  Example: STING-L of Colias croceus
  Protein: XP_045500501.1 - stimulator of interferon genes protein-like isoform X2 - Colias croceus - 3 TMS

1.A.140.1.3  Stimulator of interferon genes protein-like, STING-L of 370 aas and 4 or 6 TMSs.
  Example: STING-L of Frankliniella occidentalis (western flower thrips)
  Protein: XP_026285449.1 - stimulator of interferon genes protein-like - Frankliniella occidentalis - 3 TMS

1.A.140.1.4  Stimulator of interferon genes protein-like isoform X2 of 377 aas and 4 - 6 TMSs.
  Example: STING-X2 of Amphibalanus amphitrite
  Protein: XP_043198010.1 - stimulator of interferon genes protein-like isoform X2 - Amphibalanus amphitrite - 4 TMS

1.A.140.1.5  TMEM173 of 658 aas and an uncertain number of TMSs, possibly just one or two near the N-terminus of the protein. This protein most resembles 9.B.435.1.1 in the region following the first four TMSs, and the region of 9.B.435.1.1, residues 154 - 360 is repeated in residues 120 - 310 and residues 510 - 640.
  Example: TMEM173 of Mytilus coruscus
  Protein: CAC5415462.1 - TMEM173 - Mytilus coruscus

1.A.140.1.6  Uncharacterized protein of 350 aas and at least 3 TMSs.
  Example: UP of Lucilia cuprina (Australian sheep blowfly)
  Protein: KNC21563.1 - hypothetical protein FF38_10605 - Lucilia cuprina - 3 TMS